ABCC3 (ATP-binding cassette, sub-family C (CFTR/MRP), member 3)
Signalling relations curated in SPIKE. Organism: Homo sapiens.

- Upstream: RAR-RXR inhibits (-) ABCC3 by transcription regulation [Chen 2007, PMID 17272513]
- Upstream: SP1 activates (+) ABCC3 by transcription regulation [Chen 2007, PMID 17272513]